(2-Naphthyl)methanol (cpd01859) in ModelSEED biochemistry

formula C11H10O, charge 0, mass 158.0; SMILES OCc1ccc2ccccc2c1; InChIKey MFGWMAAZYZSWMY-UHFFFAOYSA-N

Synonyms: (2-naphtyl)methanol; 2-Hydroxymethylnaphthalene; 2-Naphthalenemethanol; 2-hydroxymethylnaphthalene; 2-naphthalenemethanol; 2-naphtylmethanol

KEGG C02909; MetaCyc CPD-22756

Formed in:
- NADH + O2 + H+ + 2-Methylnaphthalene => H2O + NAD + (2-Naphthyl)methanol (rxn04735, EC 1.14.13.-)
Consumed in:
- NAD + (2-Naphthyl)methanol <=> NADH + H+ + 2-Naphthaldehyde (rxn04736, EC 1.1.1.1)
- NADH + O2 + H+ + (2-Naphthyl)methanol => NAD + cis-1,2-Dihydroxy-1,2-dihydro-7-hydroxymethylnaphthalene (rxn04739, EC 1.14.12.12)
- H2O + NAD + (2-Naphthyl)methanol => NADH + O2 + ADP + 2-Methylnaphthalene (rxn31719, EC 1.14.13.-)